MNXR199412: reaction in the MetaNetX namespace

Reaction: D-alanine + Und-PP-[beta-D-GlcNAc-(1->4)]-MurNAc-L-Ala-gamma-D-iGln-(6-N-beta-D-Asn)-L-Lys = Und-PP-[beta-D-GlcNAc-(1->4)]-MurNAc-L-Ala-gamma-D-iGln-(6-N-beta-D-Asn)-L-Lys-D-Ala + H2O
Mass and charge balanced.
Compounds:
- D-alanine (MNXM1105731; chebi:57416), C3H7NO2, charge 0, SMILES C[C@@H]([NH3+])C(=O)[O-]
- Und-PP-[beta-D-GlcNAc-(1->4)]-MurNAc-L-Ala-gamma-D-iGln-(6-N-beta-D-Asn)-L-Lys (MNXM1559545; metacycM:CPD-24826), C92H151N9O25P2, charge -2, SMILES CC(=O)N[C@H]1[C@H](O[C@H]2[C@H](O[C@H](C)C(=O)N[C@@H](C)C(=O)N[C@H](CCC(=O)N[C@@H](CCCCNC(=O)C[C@@H]([NH3+])C(N)=O)C(=O)[O-])C(N)=O)[C@@H](NC(C)=O)[C@@H](OP(=O)([O-])OP(=O)([O-])OC/C=C(/C)CC/C=C(/C)CC/C=C(/C)CC/C=C(/C)CC/C=C(/C)CC/C=C(/C)CC/C=C(/C)CC/C=C(/C)CC/C=C(\C)CC/C=C(\C)CCC=C(C)C)O[C@@H]2CO)O[C@H](CO)[C@@H](O)[C@@H]1O
- Und-PP-[beta-D-GlcNAc-(1->4)]-MurNAc-L-Ala-gamma-D-iGln-(6-N-beta-D-Asn)-L-Lys-D-Ala (MNXM12373; metacycM:CPD-12307), C95H156N10O26P2, charge -2, SMILES CC(=O)N[C@H]1[C@H](O[C@H]2[C@H](O[C@H](C)C(=O)N[C@@H](C)C(=O)N[C@H](CCC(=O)N[C@@H](CCCCNC(=O)C[C@@H]([NH3+])C(N)=O)C(=O)N[C@H](C)C(=O)[O-])C(N)=O)[C@@H](NC(C)=O)[C@@H](OP(=O)([O-])OP(=O)([O-])OC/C=C(/C)CC/C=C(/C)CC/C=C(/C)CC/C=C(/C)CC/C=C(/C)CC/C=C(/C)CC/C=C(/C)CC/C=C(/C)CC/C=C(\C)CC/C=C(\C)CCC=C(C)C)O[C@@H]2CO)O[C@H](CO)[C@@H](O)[C@@H]1O
- H2O (WATER; mnx:WATER), H2O, charge 0, SMILES [H]O[H]
EC numbers: 3.4

The same reaction in each source database:
- MetaCyc RXN-22590: Und-PP-[beta-D-GlcNAc-(1->4)]-MurNAc-L-Ala-gamma-D-iGln-(6-N-beta-D-Asn)-L-Lys-D-Ala + H2O => Und-PP-[beta-D-GlcNAc-(1->4)]-MurNAc-L-Ala-gamma-D-iGln-(6-N-beta-D-Asn)-L-Lys + D-alanine
